Cyclic-guanylate-specific phosphodiesterase (PA3825)

Organism: Pseudomonas aeruginosa PAO1
Location: Cytoplasmic Membrane
Specific function: cyclic-guanylate-specific phosphodiesterase activity